# hsa-miR-6865-3p

Organism: Mus musculus
Source: miRTarBase
Content: experimentally tested microRNA to target interactions; genes are those of the organism named

Weak evidence from HITS-CLIP聽, PMID 24038734 (2):
- Vav3 (vav guanine nucleotide exchange factor 3)
- Fem1a (fem 1 homolog a)
